Relations of Homo sapiens GLYCTK in HumanCyc, through Pathway Commons
These relations were computed from reaction records, so a cited paper may support only one of the underlying steps.

GLYCTK catalyses a step that follows the step catalysed by MAN2B1.
GLYCTK catalyses a step that precedes the step catalysed by BPGM [PMID 21045285]; PGAM1 [PMID 2543188]; PGAM2 [PMID 2543188]; PGK1 [PMID 18463139]; PGK2 [PMID 3453121]; PHGDH [PMID 11751922].
GLYCTK controls consumption of D-glycerate [PMID 2537226, 16753811, 20949620].
GLYCTK controls production of 3-phosphonato-D-glycerate(3-) [PMID 2537226, 16753811, 20949620].